CAZyme families acting on chitin;peptidoglycan
==============================================

Family to substrate map curated by dbCAN from CAZy.

GH179: beta-N-acetylhexosaminidase (favor GlcNAc) (EC 3.2.1.52); acts on chitin or peptidoglycan
GH5: beta-N-acetylhexosaminidase (EC 3.2.1.52); acts on chitin or peptidoglycan
CBM50: Modules of approx. 50 residues found attached to various enzymes from families GH18, GH19, GH23, GH24, GH25 and GH73, i.e. enzymes cleaving either chitin or peptidoglycan. Binding to chitopentaose demonstrated in the case of Pteris ryukyuensis chitinase A [Ohnuma T et al. (2008) J. Biol. Chem. 283:5178-87 (PMID: 18083709)]. CBM50 modules are also found in a multitude of other enzymes targeting the petidoglycan such as peptidases and amidases. These enzymes are not reported in the list below.; acts on chitin or peptidoglycan